DLX5 (distal-less homeobox 5)
Homo sapiens, CollecTRI

Content: signed transcription factor to target gene interactions collected from curated and text-mined resources

Activated targets (16):
- ALPL (alkaline phosphatase, biomineralization associated): Pavlidis2021; PMID 15383550
- SP7 (Sp7 transcription factor): Pavlidis2021; PMID 18056716
- IRS2 (insulin receptor substrate 2): ExTRI, TRRUST; PMID 21045156
- CDC50B (cell division cycle 50 P4-ATPase accessory subunit B): Pavlidis2021; PMID 18697905
- SPP1 (secreted phosphoprotein 1): SIGNOR, TFactS; PMID 17335796, 20587945, 20965237, 21276840
- GBX2 (gastrulation brain homeobox 2): Pavlidis2021; PMID 18697905
- MYC (MYC proto-oncogene, bHLH transcription factor): ExTRI, Pavlidis2021, SIGNOR, TRRUST; PMID 19497851
- WNT5A (Wnt family member 5A): Pavlidis2021; PMID 21325536
- IBSP (integrin binding sialoprotein): GEREDB, NTNU curated, Pavlidis2021, TRRUST; PMID 16000302, 16949358, 22492284, 23485603
- DSPP (dentin sialophosphoprotein): ExTRI, TFactS; PMID 20843790, 23010719
- BMPER (BMP binding endothelial regulator): Pavlidis2021; PMID 18697905
- RUNX2 (RUNX family transcription factor 2): ExTRI, NTNU curated, Pavlidis2021, SIGNOR, TFactS; PMID 12815054, 15383550, 16115867, 17060321, 17335796, 21187071, 22298955, 24355298, 24692107
- STAR (steroidogenic acute regulatory protein): ExTRI, GEREDB; PMID 18276760
- GSC (goosecoid homeobox): GEREDB; PMID 10433912
- POU3F3 (POU class 3 homeobox 3): Pavlidis2021; PMID 18697905
- GJA1 (gap junction protein alpha 1): ExTRI, NTNU curated; PMID 23376077

Repressed targets (1):
- PPARG (peroxisome proliferator activated receptor gamma): ExTRI, NTNU curated; PMID 22553076

Targets with no sign in the literature, counted as activated by default (21):
- DLX5 (distal-less homeobox 5): ExTRI; PMID 15383550, 19497851, 9819228
- LEFTY2 (left-right determination factor 2): ExTRI; PMID 17068183
- EPHA7 (EPH receptor A7): ExTRI; PMID 23425387
- WDR5 (WD repeat domain 5): GEREDB; PMID 12815054, 16115867, 18021172
- THY1 (Thy-1 cell surface antigen): ExTRI; PMID 17068183
- WNT10B (Wnt family member 10B): ExTRI; PMID 15728361
- BMP2 (bone morphogenetic protein 2): ExTRI; PMID 12815054, 19836350
- COL10A1 (collagen type X alpha 1 chain): ExTRI, GEREDB; PMID 15849196
- FGF2 (fibroblast growth factor 2): ExTRI; PMID 23485603
- BGLAP (bone gamma-carboxyglutamate protein): ExTRI, NTNU curated; PMID 10788516, 15456894, 23379639, 9328350, 9819228
- CAMK2A (calcium/calmodulin dependent protein kinase II alpha): ExTRI; PMID 19393622
- BMP4 (bone morphogenetic protein 4): ExTRI; PMID 17068183
- AKT1 (AKT serine/threonine kinase 1): ExTRI; PMID 21619873
- ACVR1 (activin A receptor type 1): ExTRI; PMID 18948634
- IGFBP3 (insulin like growth factor binding protein 3): GEREDB, TRRUST; PMID 17278996
- DKK1 (dickkopf Wnt signaling pathway inhibitor 1): ExTRI; PMID 17068183
- NPPA (natriuretic peptide A): ExTRI; PMID 17060321
- DPPA4 (developmental pluripotency associated 4): ExTRI; PMID 17068183
- MAB21L1 (mab-21 like 1): ExTRI; PMID 17167770
- COL1A1 (collagen type I alpha 1 chain): ExTRI; PMID 11471195
- DLX6 (distal-less homeobox 6): ExTRI; PMID 18326838, 20702565
